Pathway: IMP biosynthesis via salvage pathway
Organism: Methanothermococcus okinawensis (strain DSM 14208 / JCM 11175 / IH1)

Class: Purine metabolism

Sub-pathway: IMP from hypoxanthine
Step 1 of 1: Hypoxanthine/guanine phosphoribosyltransferase, gene hpt (Metok_1229), UniProt F8AJL1, EC 2.4.2.8
  IMP + diphosphate = hypoxanthine + 5-phospho-alpha-D-ribose 1-diphosphate [RHEA:17973]
  GMP + diphosphate = guanine + 5-phospho-alpha-D-ribose 1-diphosphate [RHEA:25424]
  Location: Cytoplasm
  Evidence for the pathway: by sequence model
